Schematic diagram of a cell with insulin/IGF signaling cascades depicted
Insulin Signaling as a Key Moderator in Myotonic Dystrophy Type 1. Sylvia Nieuwenhuis, et al. Front Neurol. 2019;10:1229. PMC6901991, F1

Schematic diagram of a cell with insulin/IGF signaling cascades depicted. Insulin may exert its effects through one of three transmembrane kinase receptors: IR, IGF1R or the IGFR/IR hybrid receptor. The IGF2R/M6P receptor has an unknown signaling potential. IGF1 can act alone or complexed with IGFBP3 or IGFBP5 and ALS and interacts with IGF1R and IR. IGF2 when bound to IGFBP2 or IGFBP6 interacts with the IGF2R (M6PR), IR or IGF1R. Insulin signaling is also regulated by IGFBP7, which can bind both IGF1 and insulin and bind with their receptors. IGFBP7 can also bind to the IGF1R which leads to the blockade of the IRS1 intrinsic pathway. Following ligand-receptor interaction, signal transduction to the cytosol is via the kinase domains of the IR, IGF1/IR and IGF1R receptors. The main targets for phosphorylation are the IRSs, which further transduce the signals through divergent messenger cascades, eventually leading to the various metabolic effects of insulin and IGFs. These effects can be metabolic or mitogenic and include lipid synthesis via PI3K/SREBP pathway, glycogen synthesis and protein synthesis and apoptosis regulation via the PI3K/AKT/GSK3/eIF2B pathway; and transcription and translation, cellular proliferation and synaptic plasticity via the RAS/MAPK/ERKS/RSK/Elk1 pathway. For an excellent review and more detail, see (). IGF2 binds to the IGF2R (also known as the M6P receptor) and lacks intrinsic kinase activity but has been reported to regulate AKT activity. AKT acts to regulate multiple downstream targets including GSK3 and MTOR but is also involved in glucose uptake and the expression of GLUT4 which is a key player in glucose uptake. ALS, acid-labile subunit glycoprotein; eIF2B, eukaryotic initiation factor 2B; GSK3β, glycogen synthase kinase 3 beta; IGF1R, insulin growth factor receptor; IGFBP, insulin growth factor binding protein; IR, insulin receptor; IRS1, insulin receptor substrate-1; MAPK, mitogen-activated protein kinase; mTOR, mammalian target of rapamycin; RSK, ribosomal S6 kinase.

Text mining of the figure suggests these Homo sapiens genes: IGFBP7, IGFBP3, IGF1, IGFBP2, IGF2, M6PR, IGF1R, MTOR, BAD
